Smith2011_HumanHeartMitochondrian_MetabolicModel (BioModels MODEL1106160000): Reactions with no subsystem (part 3 of 3)
Organism: Homo sapiens
323 reactions.

189. R04428MM (3R)-3-Hydroxybutanoyl-[acyl-carrierprotein]-->But-2-enoyl-[acyl-carrierprotein]+H2O (R04428MM)
   C04618MM (3R)-3-Hydroxybutanoyl-[acyl-carrier protein] <=> C04246MM But-2-enoyl-[acyl-carrier protein] + C00001MM H2O  (mitochondrion)

190. R04535MM (3R)-3-Hydroxydecanoyl-[acyl-carrierprotein]-->trans-Dec-2-enoyl-[acp]+H2O (R04535MM)
   C04619MM (3R)-3-Hydroxydecanoyl-[acyl-carrier protein] <=> C05754MM trans-Dec-2-enoyl-[acp] + C00001MM H2O  (mitochondrion)

191. R04537MM (3R)-3-Hydroxyoctanoyl-[acyl-carrierprotein]-->trans-Oct-2-enoyl-[acp]+H2O (R04537MM)
   C04620MM (3R)-3-Hydroxyoctanoyl-[acyl-carrier protein] <=> C05751MM trans-Oct-2-enoyl-[acp] + C00001MM H2O  (mitochondrion)

192. R04544MM (3R)-3-Hydroxypalmitoyl-[acyl-carrierprotein]-->trans-Hexadec-2-enoyl-[acp]+H2O (R04544MM)
   C04633MM (3R)-3-Hydroxypalmitoyl-[acyl-carrier protein] <=> C05763MM trans-Hexadec-2-enoyl-[acp] + C00001MM H2O  (mitochondrion)

193. R04568MM (3R)-3-Hydroxytetradecanoyl-[acyl-carrierprotein]-->trans-Tetradec-2-enoyl-[acp]+H2O (R04568MM)
   C04688MM (3R)-3-Hydroxytetradecanoyl-[acyl-carrier protein] <=> C05760MM trans-Tetradec-2-enoyl-[acp] + C00001MM H2O  (mitochondrion)

194. R04738MM (S)-3-Hydroxyhexadecanoyl-CoA-->trans-Hexadec-2-enoyl-CoA+H2O (R04738MM)
   C05258MM (S)-3-Hydroxyhexadecanoyl-CoA <=> C05272MM trans-Hexadec-2-enoyl-CoA + C00001MM H2O  (mitochondrion)

195. R04740MM (S)-3-Hydroxytetradecanoyl-CoA-->trans-Tetradec-2-enoyl-CoA+H2O (R04740MM)
   C05260MM (S)-3-Hydroxytetradecanoyl-CoA <=> C05273MM trans-Tetradec-2-enoyl-CoA + C00001MM H2O  (mitochondrion)

196. R04744MM (S)-Hydroxydecanoyl-CoA-->trans-Dec-2-enoyl-CoA+H2O (R04744MM)
   C05264MM (S)-Hydroxydecanoyl-CoA <=> C05275MM trans-Dec-2-enoyl-CoA + C00001MM H2O  (mitochondrion)

197. R04749MM (S)-Hydroxyhexanoyl-CoA-->trans-Hex-2-enoyl-CoA+H2O (R04749MM)
   C05268MM (S)-Hydroxyhexanoyl-CoA <=> C05271MM trans-Hex-2-enoyl-CoA + C00001MM H2O  (mitochondrion)

198. R04954MM (R)-3-Hydroxyhexanoyl-[acp]-->trans-Hex-2-enoyl-[acp]+H2O (R04954MM)
   C05747MM (R)-3-Hydroxyhexanoyl-[acp] <=> C05748MM trans-Hex-2-enoyl-[acp] + C00001MM H2O  (mitochondrion)

199. R04965MM (R)-3-Hydroxydodecanoyl-[acp]-->trans-Dodec-2-enoyl-[acp]+H2O (R04965MM)
   C05757MM (R)-3-Hydroxydodecanoyl-[acp] <=> C05758MM trans-Dodec-2-enoyl-[acp] + C00001MM H2O  (mitochondrion)

200. R08157MM Octanoyl-[acp]+H2O-->Acyl-carrierprotein+Octanoicacid (R08157MM)
   C05752MM Octanoyl-[acp] + C00001MM H2O <=> C00229MM Acyl-carrier protein + C06423MM Octanoic acid + C00080MM H+  (mitochondrion)

201. R03990MM Tetradecanoyl-CoA+FAD-->trans-Tetradec-2-enoyl-CoA+FADH2 (R03990MM)
   C02593MM Tetradecanoyl-CoA + C00016MM FAD + C00080MM H+ => C05273MM trans-Tetradec-2-enoyl-CoA + C01352MM FADH2  (mitochondrion)

202. R04355MM Acetyl-[acyl-carrierprotein]+Malonyl-[acyl-carrierprotein]-->Acetoacetyl-[acp]+CO2+Acyl-carrierprotein (R04355MM)
   C03939MM Acetyl-[acyl-carrier protein] + C01209MM Malonyl-[acyl-carrier protein] + C00080MM H+ => C05744MM Acetoacetyl-[acp] + C00011MM CO2 + C00229MM Acyl-carrier protein  (mitochondrion)

203. R04726MM Dodecanoyl-[acyl-carrierprotein]+Malonyl-[acyl-carrierprotein]-->3-Oxotetradecanoyl-[acp]+CO2+Acyl-carrierprotein (R04726MM)
   C05223MM Dodecanoyl-[acyl-carrier protein] + C01209MM Malonyl-[acyl-carrier protein] + C00080MM H+ => C05759MM 3-Oxotetradecanoyl-[acp] + C00011MM CO2 + C00229MM Acyl-carrier protein  (mitochondrion)

204. R04751MM Hexanoyl-CoA+FAD-->trans-Hex-2-enoyl-CoA+FADH2 (R04751MM)
   C05270MM Hexanoyl-CoA + C00016MM FAD + C00080MM H+ => C05271MM trans-Hex-2-enoyl-CoA + C01352MM FADH2  (mitochondrion)

205. R04754MM Decanoyl-CoA+FAD-->trans-Dec-2-enoyl-CoA+FADH2 (R04754MM)
   C05274MM Decanoyl-CoA + C00016MM FAD + C00080MM H+ => C05275MM trans-Dec-2-enoyl-CoA + C01352MM FADH2  (mitochondrion)

206. R04952MM Butyryl-[acp]+Malonyl-[acyl-carrierprotein]-->3-Oxohexanoyl-[acp]+CO2+Acyl-carrierprotein (R04952MM)
   C05745MM Butyryl-[acp] + C01209MM Malonyl-[acyl-carrier protein] + C00080MM H+ => C05746MM 3-Oxohexanoyl-[acp] + C00011MM CO2 + C00229MM Acyl-carrier protein  (mitochondrion)

207. R04957MM Hexanoyl-[acp]+Malonyl-[acyl-carrierprotein]-->3-Oxooctanoyl-[acp]+CO2+Acyl-carrierprotein (R04957MM)
   C05749MM Hexanoyl-[acp] + C01209MM Malonyl-[acyl-carrier protein] + C00080MM H+ => C05750MM 3-Oxooctanoyl-[acp] + C00011MM CO2 + C00229MM Acyl-carrier protein  (mitochondrion)

208. R04960MM Octanoyl-[acp]+Malonyl-[acyl-carrierprotein]-->3-Oxodecanoyl-[acp]+CO2+Acyl-carrierprotein (R04960MM)
   C05752MM Octanoyl-[acp] + C01209MM Malonyl-[acyl-carrier protein] + C00080MM H+ => C05753MM 3-Oxodecanoyl-[acp] + C00011MM CO2 + C00229MM Acyl-carrier protein  (mitochondrion)

209. R04963MM Decanoyl-[acp]+Malonyl-[acyl-carrierprotein]-->3-Oxododecanoyl-[acp]+CO2+Acyl-carrierprotein (R04963MM)
   C05755MM Decanoyl-[acp] + C01209MM Malonyl-[acyl-carrier protein] + C00080MM H+ => C05756MM 3-Oxododecanoyl-[acp] + C00011MM CO2 + C00229MM Acyl-carrier protein  (mitochondrion)

210. R02164MM COMPLEX_II_Ubiquinone+Succinate-->Ubiquinol+Fumarate (R02164MM)
   C00399MM Ubiquinone + C00042MM Succinate <=> C00390MM Ubiquinol + C00122MM Fumarate  (mitochondrion)

211. R04138MM ATP+3-Methylcrotonyl-CoA+HCO3--->ADP+Orthophosphate+3-Methylglutaconyl-CoA (R04138MM)
   C00002MM ATP + C03069MM 3-Methylcrotonyl-CoA + C00288MM HCO3- => C00008MM ADP + C00009MM Orthophosphate + C03231MM 3-Methylglutaconyl-CoA + C00080MM H+  (mitochondrion)

212. R00742MM ATP+Acetyl-CoA+HCO3--->ADP+Orthophosphate+Malonyl-CoA (R00742MM)
   C00002MM ATP + C00024MM Acetyl-CoA + C00288MM HCO3- => C00008MM ADP + C00009MM Orthophosphate + C00083MM Malonyl-CoA + C00080MM H+  (mitochondrion)

213. R01360MM (S)-3-Hydroxy-3-methylglutaryl-CoA-->Acetyl-CoA+Acetoacetate (R01360MM)
   C00356MM (S)-3-Hydroxy-3-methylglutaryl-CoA <=> C00024MM Acetyl-CoA + C00164MM Acetoacetate  (mitochondrion)

214. R00410MM Succinyl-CoA+Acetoacetate-->Succinate+Acetoacetyl-CoA (R00410MM)
   C00091MM Succinyl-CoA + C00164MM Acetoacetate => C00042MM Succinate + C00332MM Acetoacetyl-CoA  (mitochondrion)

215. BioMass3 BioMass - RNA (BioMass3)
   C00063MM CTP + C00044MM GTP + C00075MM UTP + C00002MM ATP => C00000MM Biomass  (mitochondrion)

216. R02660MM 22-Methylpropanoyl-CoA+Oxygen-->22-Methylprop-2-enoyl-CoA+2H2O (R02660MM)
   2 C00630MM 2-Methylpropanoyl-CoA + C00007MM Oxygen => 2 C03460MM 2-Methylprop-2-enoyl-CoA + 2 C00001MM H2O  (mitochondrion)

217. R03170MM 2(S)-2-Methylbutanoyl-CoA+Oxygen-->22-Methylbut-2-enoyl-CoA+2H2O (R03170MM)
   2 C15980MM (S)-2-Methylbutanoyl-CoA + C00007MM Oxygen => 2 C03345MM 2-Methylbut-2-enoyl-CoA + 2 C00001MM H2O  (mitochondrion)

218. R02765MM (R)-Methylmalonyl-CoA --> (S)-Methylmalonyl-CoA (R02765MM)
   C01213MM (R)-Methylmalonyl-CoA <=> C00683MM (S)-Methylmalonyl-CoA  (mitochondrion)

219. R03105MM Mercaptopyruvate+Sulfite-->Thiosulfate+Pyruvate (R03105MM)
   C00957MM Mercaptopyruvate + C00094MM Sulfite => C00320MM Thiosulfate + C00022MM Pyruvate  (mitochondrion)

220. R01218MM 5,10-Methylenetetrahydrofolate+NAD+-->5,10-Methenyltetrahydrofolate+NADH+H+ (R01218MM)
   C00143MM 5,10-Methylenetetrahydrofolate + C00003MM NAD+ => C00445MM 5,10-Methenyltetrahydrofolate + C00004MM NADH  (mitochondrion)

221. R00830MM Succinyl-CoA+Glycine-->5-Aminolevulinate+CoA+CO2 (R00830MM)
   C00091MM Succinyl-CoA + C00037MM Glycine => C00430MM 5-Aminolevulinate + C00010MM CoA + C00011MM CO2  (mitochondrion)

222. R00833MM (R)-2-Methyl-3-oxopropanoyl-CoA-->Succinyl-CoA (R00833MM)
   C01213MM (R)-Methylmalonyl-CoA <=> C00091MM Succinyl-CoA  (mitochondrion)

223. R00722MM ATP+IDP-->ADP+ITP (R00722MM)
   C00002MM ATP + C00104MM IDP => C00008MM ADP + C00081MM ITP  (mitochondrion)

224. R01137MM ATP+dADP-->ADP+dATP (R01137MM)
   C00002MM ATP + C00206MM dADP => C00008MM ADP + C00131MM dATP  (mitochondrion)

225. R01354MM ATP+Propanoate-->Pyrophosphate+Propinoladenylate (R01354MM)
   C00002MM ATP + C00163MM Propanoate => C00013MM Pyrophosphate + C05983MM Propinol adenylate  (mitochondrion)

226. R01857MM ATP+dGDP-->ADP+dGTP (R01857MM)
   C00002MM ATP + C00361MM dGDP => C00008MM ADP + C00286MM dGTP  (mitochondrion)

227. R00036Cyto 25-Aminolevulinate-->Porphobilinogen+2H2O (R00036Cyto)
   2 C00430Cyto 5-Aminolevulinate <=> C00931Cyto Porphobilinogen + 2 C00001Cyto H2O + C00080Cyto H+  (cytosol)

228. R00004Cyto Pyrophosphate+H2O-->2Orthophosphate (R00004Cyto)
   C00013Cyto Diphosphate + C00001Cyto H2O <=> 2 C00009Cyto Orthophosphate + C00080Cyto H+  (cytosol)

229. R01061Cyto D-Glyceraldehyde3-phosphate+Orthophosphate+NAD+-->3-Phospho-D-glyceroylphosphate+NADH+H+ (R01061Cyto)
   C00118Cyto D-Glyceraldehyde 3-phosphate + C00009Cyto Orthophosphate + C00003Cyto NAD+ <=> C00236Cyto 3-Phospho-D-glyceroyl phosphate + C00004Cyto NADH + C00080Cyto H+  (cytosol)

230. R00342Cyto (S)-Malate+NAD+-->Oxaloacetate+NADH+H+ (R00342Cyto)
   C00036Cyto Oxaloacetate + C00004Cyto NADH + C00080Cyto H+ => C00149Cyto (S)-Malate + C00003Cyto NAD+  (cytosol)

231. R00214Cyto (S)-Malate+NAD+-->Pyruvate+CO2+NADH+H+ (R00214Cyto)
   C00149Cyto (S)-Malate + C00003Cyto NAD+ => C00022Cyto Pyruvate + C00011Cyto CO2 + C00004Cyto NADH  (cytosol)

232. R00703Cyto (S)-Lactate+NAD+-->Pyruvate+NADH+H+ (R00703Cyto)
   C00186Cyto (S)-Lactate + C00003Cyto NAD+ <=> C00022Cyto Pyruvate + C00004Cyto NADH + C00080Cyto H+  (cytosol)

233. R00842Cyto sn-Glycerol3-phosphate+NAD+-->Glyceronephosphate+NADH+H+ (R00842Cyto)
   C00111Cyto Glycerone phosphate + C00004Cyto NADH + C00080Cyto H+ => C00093Cyto sn-Glycerol 3-phosphate + C00003Cyto NAD+  (cytosol)

234. Boundary45 NAD+ (Boundary45)
   C00003_b NAD+ <=> C00003Cyto NAD+  (cytosol)

235. R00127Cyto ATP+AMP-->2ADP (R00127Cyto)
   C00002Cyto ATP + C00020Cyto AMP <=> 2 C00008Cyto ADP + C00080Cyto H+  (cytosol)

236. R00200Cyto ATP+Pyruvate-->ADP+Phosphoenolpyruvate (R00200Cyto)
   C00008Cyto ADP + C00074Cyto Phosphoenolpyruvate + 2 C00080Cyto H+ => C00002Cyto ATP + C00022Cyto Pyruvate  (cytosol)

237. R01280Cyto ATP+Hexadecanoicacid+CoA-->AMP+Palmitoyl-CoA+Pyrophosphate (R01280Cyto)
   C00002Cyto ATP + C00249Cyto Hexadecanoic acid + C00010Cyto CoA <=> C00020Cyto AMP + C00154Cyto Palmitoyl-CoA + C00013Cyto Diphosphate + C00080Cyto H+  (cytosol)

238. R01512Cyto ATP+3-Phospho-D-glycerate-->ADP+3-Phospho-D-glyceroylphosphate (R01512Cyto)
   C00002Cyto ATP + C00197Cyto 3-Phospho-D-glycerate <=> C00008Cyto ADP + C00236Cyto 3-Phospho-D-glyceroyl phosphate + C00080Cyto H+  (cytosol)

239. R01786Cyto ATP+alpha-D-Glucose-->ADP+alpha-D-Glucose6-phosphate (R01786Cyto)
   C00002Cyto ATP + C00267Cyto alpha-D-Glucose <=> C00008Cyto ADP + C00668Cyto alpha-D-Glucose 6-phosphate + 2 C00080Cyto H+  (cytosol)

240. Boundary46 ADP (Boundary46)
   C00008_b ADP <=> C00008Cyto ADP  (cytosol)

241. R03197Cyto UroporphyrinogenIII-->CoproporphyrinogenIII+4CO2 (R03197Cyto)
   C01051Cyto UroporphyrinogenIII + 4 C00080Cyto H+ <=> C03263Cyto CoproporphyrinogenIII + 4 C00011Cyto CO2  (cytosol)

242. R03220Cyto CoproporphyrinogenIII+Oxygen-->ProtoporphyrinogenIX+2CO2+2H2O (R03220Cyto)
   C03263Cyto CoproporphyrinogenIII + C00007Cyto Oxygen + 2 C00080Cyto H+ <=> C01079Cyto Protoporphyrinogen IX + 2 C00011Cyto CO2 + 2 C00001Cyto H2O  (cytosol)

243. R00084Cyto 4Porphobilinogen+H2O-->Hydroxymethylbilane+4NH3 (R00084Cyto)
   4 C00931Cyto Porphobilinogen + C00001Cyto H2O <=> C01024Cyto Hydroxymethylbilane + 4 C00014Cyto NH3  (cytosol)

244. R03165Cyto Hydroxymethylbilane-->UroporphyrinogenIII+H2O (R03165Cyto)
   C01024Cyto Hydroxymethylbilane <=> C01051Cyto UroporphyrinogenIII + C00001Cyto H2O  (cytosol)

245. R00658Cyto 2-Phospho-D-glycerate-->Phosphoenolpyruvate+H2O (R00658Cyto)
   C00631Cyto 2-Phospho-D-glycerate <=> C00074Cyto Phosphoenolpyruvate + C00001Cyto H2O  (cytosol)

246. Boundary39 H2O (Boundary39)
   C00001_b H2O <=> C00001Cyto H2O  (cytosol)

247. BioMass5 BioMass - ATP (BioMass5)
   C00002Cyto ATP + C00001Cyto H2O => C00000Cyto Biomass + C00008Cyto ADP + C00009Cyto Orthophosphate + 2 C00080Cyto H+  (cytosol)

248. Boundary44 Biomass (Boundary44)
   C00000Cyto Biomass => C00000_b Biomass  (cytosol)

249. Boundary42 Orthophosphate (Boundary42)
   C00009_b Orthophosphate <=> C00009Cyto Orthophosphate  (cytosol)

250. Boundary60 H+ (Boundary60)
   C00080Cyto H+ => C00080_b H+  (cytosol)

251. Boundary40 (R)-3-Hydroxybutanoate (Boundary40)
   C01089_b (R)-3-Hydroxybutanoate + C00080_b H+ => C01089Cyto (R)-3-Hydroxybutanoate + C00080Cyto H+  (cytosol)

252. Boundary65 Hexadecanoic acid (Boundary65)
   C00249_b Hexadecanoic acid + C00080_b H+ <=> C00249Cyto Hexadecanoic acid + C00080Cyto H+  (cytosol)

253. Boundary66 (S)-Lactate (Boundary66)
   C00186_b (S)-Lactate + C00080_b H+ <=> C00186Cyto (S)-Lactate + C00080Cyto H+  (cytosol)

254. Boundary1 CO2 (Boundary1)
   C00011_b CO2 <=> C00011Cyto CO2  (cytosol)

255. R02740Cyto alpha-D-Glucose6-phosphate-->beta-D-Fructose6-phosphate (R02740Cyto)
   C00668Cyto alpha-D-Glucose 6-phosphate <=> C05345Cyto beta-D-Fructose 6-phosphate  (cytosol)

256. R04779Cyto ATP+beta-D-Fructose6-phosphate-->ADP+beta-D-Fructose1,6-bisphosphate (R04779Cyto)
   C00002Cyto ATP + C05345Cyto beta-D-Fructose 6-phosphate => C00008Cyto ADP + C05378Cyto beta-D-Fructose 1,6-bisphosphate + 2 C00080Cyto H+  (cytosol)

257. R01070Cyto beta-D-Fructose1,6-bisphosphate-->Glyceronephosphate+D-Glyceraldehyde3-phosphate (R01070Cyto)
   C05378Cyto beta-D-Fructose 1,6-bisphosphate <=> C00111Cyto Glycerone phosphate + C00118Cyto D-Glyceraldehyde 3-phosphate  (cytosol)

258. R01015Cyto D-Glyceraldehyde3-phosphate-->Glyceronephosphate (R01015Cyto)
   C00118Cyto D-Glyceraldehyde 3-phosphate <=> C00111Cyto Glycerone phosphate  (cytosol)

259. R01923Cyto Palmitoyl-CoA+L-Carnitine-->CoA+L-Palmitoylcarnitine (R01923Cyto)
   C00154Cyto Palmitoyl-CoA + C00318Cyto L-Carnitine <=> C00010Cyto CoA + C02990Cyto L-Palmitoylcarnitine  (cytosol)

260. Boundary38 CoA (Boundary38)
   C00010_b CoA <=> C00010Cyto CoA  (cytosol)

261. Boundary59 ATP (Boundary59)
   C00002Cyto ATP => C00002_b ATP  (cytosol)

262. Boundary31 (S)-Malate (Boundary31)
   C00149Cyto (S)-Malate => C00149_b (S)-Malate  (cytosol)

263. R01518Cyto 2-Phospho-D-glycerate-->3-Phospho-D-glycerate (R01518Cyto)
   C00631Cyto 2-Phospho-D-glycerate <=> C00197Cyto 3-Phospho-D-glycerate  (cytosol)

264. Boundary2 FAD (Boundary2)
   C00016_b FAD <=> C00016Cyto FAD  (cytosol)

265. Boundary3 Oxygen (Boundary3)
   C00007_b Oxygen <=> C00007Cyto Oxygen  (cytosol)

266. Boundary4 Glutathione (Boundary4)
   C00051_b Glutathione <=> C00051Cyto Glutathione  (cytosol)

267. Boundary5 L-Arginine (Boundary5)
   C00062_b L-Arginine <=> C00062Cyto L-Arginine  (cytosol)

268. Boundary6 L-Lysine (Boundary6)
   C00047_b L-Lysine <=> C00047Cyto L-Lysine  (cytosol)

269. Boundary8 L-Proline (Boundary8)
   C00148_b L-Proline <=> C00148Cyto L-Proline  (cytosol)

270. Boundary9 Fe2+ (Boundary9)
   C14818_b Fe2+ <=> C14818Cyto Fe2+  (cytosol)

271. Boundary10 L-Aspartate (Boundary10)
   C00049_b L-Aspartate <=> C00049Cyto L-Aspartate  (cytosol)

272. R00355Cyto L-Aspartate+2-Oxoglutarate-->Oxaloacetate+L-Glutamate (R00355Cyto)
   C00049Cyto L-Aspartate + C00026Cyto 2-Oxoglutarate <=> C00036Cyto Oxaloacetate + C00025Cyto L-Glutamate  (cytosol)

273. Boundary7 L-Glutamate (Boundary7)
   C00025Cyto L-Glutamate => C00025_b L-Glutamate  (cytosol)

274. Boundary35 Oxaloacetate (Boundary35)
   C00036Cyto Oxaloacetate => C00036_b Oxaloacetate  (cytosol)

275. Boundary11 Glycine (Boundary11)
   C00037_b Glycine <=> C00037Cyto Glycine  (cytosol)

276. Boundary12 L-Tyrosine (Boundary12)
   C00082_b L-Tyrosine <=> C00082Cyto L-Tyrosine  (cytosol)

277. Boundary13 L-Asparagine (Boundary13)
   C00152_b L-Asparagine <=> C00152Cyto L-Asparagine  (cytosol)

278. Boundary14 L-Methionine (Boundary14)
   C00073_b L-Methionine <=> C00073Cyto L-Methionine  (cytosol)

279. Boundary15 L-Phenylalanine (Boundary15)
   C00079_b L-Phenylalanine <=> C00079Cyto L-Phenylalanine  (cytosol)

280. Boundary16 L-Tryptophan (Boundary16)
   C00078_b L-Tryptophan <=> C00078Cyto L-Tryptophan  (cytosol)

281. Boundary17 L-Histidine (Boundary17)
   C00135_b L-Histidine <=> C00135Cyto L-Histidine  (cytosol)

282. Boundary18 L-Glutamine (Boundary18)
   C00064_b L-Glutamine <=> C00064Cyto L-Glutamine  (cytosol)

283. Boundary19 5-Aminolevulinate (Boundary19)
   C00430Cyto 5-Aminolevulinate => C00430_b 5-Aminolevulinate  (cytosol)

284. Boundary20 L-Cysteine (Boundary20)
   C00097_b L-Cysteine <=> C00097Cyto L-Cysteine  (cytosol)

285. Boundary21 Phosphatidylcholine (Boundary21)
   C00157_b Phosphatidylcholine <=> C00157Cyto Phosphatidylcholine  (cytosol)

286. Boundary22 Phosphatidylserine (Boundary22)
   C02737_b Phosphatidylserine <=> C02737Cyto Phosphatidylserine  (cytosol)

287. Boundary23 Phosphatidylethanolamine (Boundary23)
   C00350_b Phosphatidylethanolamine <=> C00350Cyto Phosphatidylethanolamine  (cytosol)

288. Boundary24 alpha-D-Glucose (Boundary24)
   C00267_b alpha-D-Glucose <=> C00267Cyto alpha-D-Glucose  (cytosol)

289. Boundary25 Glycerol (Boundary25)
   C00116_b Glycerol <=> C00116Cyto Glycerol  (cytosol)

290. Boundary26 Propanoate (Boundary26)
   C00163Cyto Propanoate => C00163_b Propanoate  (cytosol)

291. Boundary27 Sulfate (Boundary27)
   C00059_b Sulfate <=> C00059Cyto Sulfate  (cytosol)

292. Boundary28 Sulfite (Boundary28)
   C00094_b Sulfite <=> C00094Cyto Sulfite  (cytosol)

293. Boundary29 Thiosulfate (Boundary29)
   C00320_b Thiosulfate <=> C00320Cyto Thiosulfate  (cytosol)

294. Boundary30 Succinate (Boundary30)
   C00042Cyto Succinate => C00042_b Succinate  (cytosol)

295. Boundary32 Isocitrate (Boundary32)
   C00311Cyto Isocitrate => C00311_b Isocitrate  (cytosol)

296. Boundary33 Citrate (Boundary33)
   C00158Cyto Citrate => C00158_b Citrate  (cytosol)

297. Boundary34 Butanoic acid (Boundary34)
   C00246_b Butanoic acid <=> C00246Cyto Butanoic acid  (cytosol)

298. Boundary36 L-2-Aminoadipate (Boundary36)
   C00956_b L-2-Aminoadipate <=> C00956Cyto L-2-Aminoadipate  (cytosol)

299. Boundary37 2-Oxoadipate (Boundary37)
   C00322_b 2-Oxoadipate <=> C00322Cyto 2-Oxoadipate  (cytosol)

300. Boundary41 Urea (Boundary41)
   C00086_b Urea <=> C00086Cyto Urea  (cytosol)

301. Boundary43 Thiamin diphosphate (Boundary43)
   C00068_b Thiamin diphosphate <=> C00068Cyto Thiamin diphosphate  (cytosol)

302. Boundary47 UDP (Boundary47)
   C00015_b UDP <=> C00015Cyto UDP  (cytosol)

303. Boundary48 2-Oxoglutarate (Boundary48)
   C00026Cyto 2-Oxoglutarate => C00026_b 2-Oxoglutarate  (cytosol)

304. Boundary49 GDP (Boundary49)
   C00035_b GDP <=> C00035Cyto GDP  (cytosol)

305. Boundary50 CDP (Boundary50)
   C00112_b CDP <=> C00112Cyto CDP  (cytosol)

306. Boundary51 dATP (Boundary51)
   C00131_b dATP <=> C00131Cyto dATP  (cytosol)

307. Boundary52 dADP (Boundary52)
   C00206_b dADP <=> C00206Cyto dADP  (cytosol)

308. Boundary53 dGTP (Boundary53)
   C00286_b dGTP <=> C00286Cyto dGTP  (cytosol)

309. Boundary54 dGDP (Boundary54)
   C00361_b dGDP <=> C00361Cyto dGDP  (cytosol)

310. Boundary55 dTDP (Boundary55)
   C00363_b dTDP <=> C00363Cyto dTDP  (cytosol)

311. Boundary56 dCTP (Boundary56)
   C00458_b dCTP <=> C00458Cyto dCTP  (cytosol)

312. Boundary57 dTTP (Boundary57)
   C00459_b dTTP <=> C00459Cyto dTTP  (cytosol)

313. Boundary58 dCDP (Boundary58)
   C00705_b dCDP <=> C00705Cyto dCDP  (cytosol)

314. Boundary61 L-Isoleucine (Boundary61)
   C00407_b L-Isoleucine <=> C00407Cyto L-Isoleucine  (cytosol)

315. Boundary62 L-Leucine (Boundary62)
   C00123_b L-Leucine <=> C00123Cyto L-Leucine  (cytosol)

316. Boundary63 L-Valine (Boundary63)
   C00183_b L-Valine <=> C00183Cyto L-Valine  (cytosol)

317. Boundary64 Acetaldehyde (Boundary64)
   C00084Cyto Acetaldehyde => C00084_b Acetaldehyde  (cytosol)

318. Boundary67 Fumarate (Boundary67)
   C00122Cyto Fumarate => C00122_b Fumarate  (cytosol)

319. Boundary69 HCO3- (Boundary69)
   C00288_b HCO3- <=> C00288Cyto HCO3-  (cytosol)

320. Boundary70 Putrescine (Boundary70)
   C00134_b Putrescine <=> C00134Cyto Putrescine  (cytosol)

321. Boundary71 L-Alanine (Boundary71)
   C00041_b L-Alanine <=> C00041Cyto L-Alanine  (cytosol)

322. Boundary72 L-Serine (Boundary72)
   C00065_b L-Serine <=> C00065Cyto L-Serine  (cytosol)

323. Boundary73 L-Threonine (Boundary73)
   C00188_b L-Threonine <=> C00188Cyto L-Threonine  (cytosol)